MNXR195869: ATP:undecaprenol phosphotransferase

Reaction: di-trans,poly-cis-Undecaprenol + H(+) + ATP = di-trans,poly-cis-Undecaprenyl phosphate + ADP
Mass and charge balanced.
Compounds:
- di-trans,poly-cis-Undecaprenol (MNXM1369357; keggC:C17558), C55H90O, charge 0, SMILES CC(C)=CCC/C(C)=C/CC/C(C)=C/CC/C(C)=C\CC/C(C)=C\CC/C(C)=C\CC/C(C)=C\CC/C(C)=C\CC/C(C)=C\CC/C(C)=C\CC/C(C)=C\CO
- H(+) (MNXM1; mnx:PROTON), H, charge 1, SMILES [H+]
- ATP (MNXM3; chebi:30616), C10H12N5O13P3, charge -4, SMILES NC1=NC=NC2=C1N=CN2[C@@H]1O[C@H](COP(=O)([O-])OP(=O)([O-])OP(=O)([O-])[O-])[C@@H](O)[C@H]1O
- di-trans,poly-cis-Undecaprenyl phosphate (MNXM1372531; keggC:C17556), C55H91O4P, charge 0, SMILES CC(C)=CCC/C(C)=C/CC/C(C)=C/CC/C(C)=C\CC/C(C)=C\CC/C(C)=C\CC/C(C)=C\CC/C(C)=C\CC/C(C)=C\CC/C(C)=C\CC/C(C)=C\COP(=O)(O)O
- ADP (MNXM40333; chebi:456216), C10H12N5O10P2, charge -3, SMILES NC1=NC=NC2=C1N=CN2[C@@H]1O[C@H](COP(=O)([O-])OP(=O)([O-])[O-])[C@@H](O)[C@H]1O
EC numbers: 2.7.1.66 (undecaprenol kinase)

The same reaction in each source database:
- KEGG R05626 (ATP:undecaprenol phosphotransferase): ATP + di-trans,poly-cis-Undecaprenol <=> ADP + di-trans,poly-cis-Undecaprenyl phosphate
